Organism: Homo sapiens
Source: miRTarBase
Content: experimentally tested microRNA to target interactions; genes are those of the organism named

Repressed targets with strong evidence (1):
- E2F3 (E2F transcription factor 3): Luciferase reporter assay, Western blotting, RNA-seq, qRT-PCR; PMID 31908492

Weak evidence from HITS-CLIP, PMID 19536157 (1):
SYNDIG1L

Weak evidence from HITS-CLIP, PMID 23313552 (2):
- KDELR1 (KDEL endoplasmic reticulum protein retention receptor 1)
- MRPL10 (mitochondrial ribosomal protein L10)

Weak evidence from HITS-CLIP, PMID 23824327 (10):
CCDC85C, COL22A1, PCDH11X, PCDH11Y, PLEKHA2, RALGPS2, RAPGEF1, SIX4, SRRM4, TMEM178B

Weak evidence from HITS-CLIP, PMID 24374217 (15):
- ACADSB (acyl-CoA dehydrogenase short/branched chain)
- ACTB (actin beta)
- CDS2 (CDP-diacylglycerol synthase 2)
- DDX17 (DEAD-box helicase 17)
- FBXO34 (F-box protein 34)
- GNAS (GNAS complex locus)
- LPIN1 (lipin 1)
- NUCB2 (nucleobindin 2)
- RBFOX2 (RNA binding fox-1 homolog 2)
- SLC39A9 (solute carrier family 39 member 9)
- TSN (translin)
- TUBB4B (tubulin beta 4B class IVb)
- UBE2O (ubiquitin conjugating enzyme E2 O)
- ZNF516 (zinc finger protein 516)
- ZNF784 (zinc finger protein 784)

Weak evidence from HITS-CLIP, PMID 27418678 (3):
ZBTB20, NKAIN1, WNT2B

Weak evidence from PAR-CLIP, PMID 20371350 (5):
ABI2 H3-3B LRRC1 MEIS3P1 SLC28A1

Weak evidence from PAR-CLIP, PMID 21572407 (5):
- MAPRE2 (microtubule associated protein RP/EB family member 2)
- ARGLU1 (arginine and glutamate rich 1)
- ITGA2 (integrin subunit alpha 2)
- PVR (PVR cell adhesion molecule)
- YARS1 (tyrosyl-tRNA synthetase 1)

Weak evidence from PAR-CLIP, PMID 22012620 (1):
- IFTAP (intraflagellar transport associated protein)

Weak evidence from PAR-CLIP, PMID 22100165 (3):
- AIRIM (AFG2 interacting ribosome maturation factor)
- CAPZA1 (capping actin protein of muscle Z-line subunit alpha 1)
- GAGE1 (G antigen 1)

Weak evidence from PAR-CLIP, PMID 23592263 (12):
CALM3 FSTL4 MKNK2 KLHDC3 SOX4 EFNB1 COX10 BCL9L CHTF8 POGZ CCNF H3-3A

Weak evidence from PAR-CLIP, PMID 24398324 (1):
RAB11FIP4

Weak evidence from PAR-CLIP, PMID 26701625 (9):
AKT1S1, CCND1, FOXK1, GABRQ, PHLDA3, PKM, RAB10, SECISBP2L, TPI1

Weak evidence from PAR-CLIP, PMID 27292025 (2):
- NXPH3 (neurexophilin 3)
- PHB2 (prohibitin 2)

microRNA: hsa-miR-432-3p
